Canonical and non-canonical WNT pathways
Expression and Function of WNT6: From Development to Disease. Ming Wei, et al. Front Cell Dev Biol. 2020;8:558155. PMC7794017, F1

Canonical and non-canonical WNT pathways. Canonical WNT pathway: Extracellular WNT ligands bind to FZD and LRP5/6 on the cell membrane, and recruit DVL protein to promote dissociation of the β-catenin destruction complex, followed by accumulation of β-catenin, which translocates to the nucleus to interact with target downstream signaling molecules, activating intracellular signaling cascades. WNT/PCP pathway: Extracellular non-canonical WNT ligands bind to FZD receptor and/or ROR/RYK co-receptors at the cell membrane, and recruit DVL protein to promote downstream effector components, such as RAC and RHOA signaling cascades, regulating tissue polarity and cell movement. WNT/Ca2+pathway: Extracellular WNT ligands bind to FZD receptor and/or ROR/RYK co-receptors at the cell membrane, and recruit DVL protein to promote PLC, leading to the formation of IP3 and DAG from PIP2, resulting in intracellular Ca2+ accumulation. Ca2+ can activate CAMK and NFAT transcription factor to regulate downstream cascades. Abbreviations: PCP, planar cell polarity; LRP, low-density lipoprotein receptor-related proteins; ROR, receptor tyrosine kinase-like orphan receptor; RYK, receptor-like tyrosine kinase; DVL, disheveled; CK1α, Casein Kinase-1α; APC, adenomatous polyposis coli; GSK3β, glycogen synthase kinase-3β; DAAM, disheveled associated activator of morphogenesis; PLC, phospholipase C; PIP2, phospholipid phosphatidylinositol 4,5-bisphosphate; JNK, Jun-N-terminal kinase; RHOA, ras homolog family member A; CAMK, calmodulin-dependent protein kinase; NFAT, nuclear factor of activated T cells; TCF/LEF, T-cell factor/lymphoid enhancer factor; CCND1, Cyclin D1; MMP7, matrix metallopeptidase 7; AP-1, activator protein 1.

Automatic matches of the figure's words to Homo sapiens gene names (unchecked): CTNNB1, LRP5, RYK, LRP6, APC, GSK3B, RHOA, MMP7, CCND1, MYC
